Phosphatidylglycerol biosynthesis in Saccharomyces pastorianus (Lager yeast) (Saccharomyces cerevisiae x Saccharomyces eubayanus)

Class: Phospholipid metabolism

Sub-pathway: phosphatidylglycerol from CDP-diacylglycerol
Step 1 of 2: CDP-diacylglycerol--glycerol-3-phosphate 3-phosphatidyltransferase, gene PGS1, UniProt P79001, EC 2.7.8.5
  a CDP-1,2-diacyl-sn-glycerol + sn-glycerol 3-phosphate = a 1,2-diacyl-sn-glycero-3-phospho-(1'-sn-glycero-3'-phosphate) + CMP + H(+) [RHEA:12593]
  Location: Mitochondrion
  Function: Essential for the viability of mitochondrial petite mutant. Catalyzes the committed step to the synthesis of the acidic phospholipids (By similarity).
